One subsystem of papla-GEM, a genome-scale metabolic model of Papiliotrema laurentii: 7 reactions and 5 genes.

- 1D-myo-inositol 1,4,5-trisphosphate + ATP + H+ -> 1D-myo-inositol 1,4,5,6-tetrakisphosphate + ADP in the nucleus. inositol-1,4,5-triphosphate 6-kinase, nucleus (EC 2.7.1.151), encoded by PAPLA_05651. Rhea 17717; KEGG R05800; MetaNetX MNXR109847.
- 1D-myo-inositol 1,4,5,6-tetrakisphosphate + ATP + H+ -> ADP + myo-inositol 1,3,4,5,6-pentakisphosphate in the nucleus. inositol-1,4,5,6- tetrakisphosphate 3-kinase, nucleus (EC 2.7.1.151), encoded by PAPLA_05651. Rhea 11856; KEGG R05801; MetaNetX MNXR109848.
- 1D-myo-inositol 1,4,5-trisphosphate + ATP + H+ -> 1D-myo-inositol 1,3,4,5-tetrakisphosphate + ADP in the nucleus. inositol-1,4,5-trisphosphate 3-kinase, nucleus (EC 2.7.1.151), encoded by PAPLA_05651. Rhea 11020; KEGG R03433; MetaNetX MNXR108166.
- 1D-myo-inositol 1,3,4,5-tetrakisphosphate + ATP + H+ -> ADP + myo-inositol 1,3,4,5,6-pentakisphosphate in the nucleus. inositol-1,3,4,5-triphosphate 6-kinase, nucleus (EC 2.7.1.151), encoded by PAPLA_05651. KEGG R10953; MetaNetX MNXR114260.
- D-glucose 6-phosphate -> 1D-myo-inositol 1-phosphate in the cytoplasm. myo-inositol-1-phosphate synthase (EC 5.5.1.4), encoded by PAPLA_00616. MetaNetX MNXR101571.
- 1D-myo-inositol 1-phosphate + H2O -> myo-inositol + phosphate in the cytoplasm. myo-inositol 1-phosphatase (EC 3.1.3.25), encoded by PAPLA_04381 or PAPLA_05584. Rhea 27670; KEGG R01185; MetaNetX MNXR101570.
- dihydroxyacetone phosphate <-> glyceraldehyde 3-phosphate in the cytoplasm. triose-phosphate isomerase (EC 5.3.1.1), encoded by PAPLA_00094. Rhea 18585; KEGG R01015; MetaNetX MNXR104918.

Subsystem: Inositol phosphate metabolism